Organism: Arabidopsis thaliana
EC: 2.8.2.-

## Function
Sulfotransferase that utilizes 3'-phospho-5'-adenylyl sulfate (PAPS) as sulfonate donor to catalyze the sulfate conjugation of desulfo-glucosinolates (dsGSs), the final step in the biosynthesis of the glucosinolate core structure. Substrate preference is desulfo-2-phenylethyl glucosinolate > desulfo-indol-3-yl methyl glucosinolate > desulfo-benzyl glucosinolate > desulfo-6-methylthiohexyl glucosinolate > desulfo-4-methylthiobutyl glucosinolate > desulfo-3-methylthiopropyl glucosinolate > desulfo-singrin > desulfo-3-butenyl glucosinolate.

## Reactions catalysed
indolylmethyl-desulfoglucosinolate + Phosphoadenosine phosphosulfate => Hydrogen Ion + Adenosine 3',5'-diphosphate + Glucobrassicin

Enzyme or complex: Cytosolic sulfotransferase 16 (SOT16, UniProt Q9C9D0)